Sox17 (MGI:MGI:107543)
Organism: Mus musculus
Type: Gene Ontology causal activity model

Annotated activities:
- Sox17 has DNA binding [direct assay: PMID 15082719]
- Sox17 has DNA-binding transcription activator activity, RNA polymerase II-specific; input Nepn [direct assay: PMID 25209250]
- Sox17 has DNA-binding transcription activator activity, RNA polymerase II-specific [direct assay: PMID 8636240]
- Sox17 has DNA-binding transcription factor activity [direct assay: PMID 19515696]
- Sox17 has DNA-binding transcription factor activity, RNA polymerase II-specific [direct assay: PMID 22344693]
- Sox17 acts causally upstream of or within gallbladder development [mutant phenotype: PMID 19913509]
- Sox17 acts causally upstream of or within gastrulation [mutant phenotype: PMID 20123909]
- Sox17 acts causally upstream of or within common bile duct development [mutant phenotype: PMID 19913509]
- Sox17 acts causally upstream of or within positive regulation of transcription by RNA polymerase II [direct assay: PMID 8636240]
- Sox17 acts causally upstream of or within angiogenesis [genetic interaction: PMID 16895970]
- Sox17 acts causally upstream of or within spermatogenesis [direct assay: PMID 8636240]
- Sox17 acts causally upstream of or within positive regulation of cell differentiation [direct assay, mutant phenotype: PMID 17940068, PMID 20123909]
- Sox17 acts causally upstream of or within endocardial cell differentiation [genetic interaction: PMID 17610846]
- Sox17 acts causally upstream of or within cell migration involved in gastrulation [mutant phenotype: PMID 21146513]
- Sox17 acts causally upstream of or within regulation of stem cell proliferation [direct assay: PMID 20228271]
- Sox17 acts causally upstream of or within positive regulation of gene expression [mutant phenotype: PMID 20123909]
- Sox17 acts causally upstream of or within endoderm development (results in development of embryo) [mutant phenotype: PMID 21146513]
- Sox17 acts causally upstream of or within regulation of cell differentiation [mutant phenotype: PMID 21146513]
- Sox17 acts causally upstream of or within inner cell mass cellular morphogenesis (occurs in embryo) [mutant phenotype: PMID 21146513]
- Sox17 acts causally upstream of or within embryonic organ development [mutant phenotype: PMID 19913509]
- Sox17 acts causally upstream of or within rostrocaudal neural tube patterning [mutant phenotype: PMID 19913509]
- Sox17 acts causally upstream of or within signal transduction involved in regulation of gene expression [direct assay: PMID 18462699]
- Sox17 acts causally upstream of or within heart looping [mutant phenotype: PMID 17610846]
- Sox17 acts causally upstream of or within positive regulation of DNA-templated transcription [direct assay: PMID 15220343]
- Sox17 acts causally upstream of or within regulation of stem cell division [mutant phenotype: PMID 20123909]
- Sox17 acts causally upstream of or within endoderm development [mutant phenotype: PMID 19913509]
- Sox17 acts causally upstream of or within vasculogenesis [genetic interaction: PMID 16895970]
- Sox17 acts causally upstream of or within endodermal cell fate determination [direct assay: PMID 20308546]
- Sox17 acts causally upstream of or within stem cell fate specification [direct assay: PMID 20228271]
- Sox17 acts causally upstream of or within endocardium formation [genetic interaction: PMID 17610846]
- Sox17 acts causally upstream of or within stem cell differentiation (results in acquisition of features of embryonic stem cell) [mutant phenotype: PMID 20123909]
- Sox17 acts causally upstream of or within embryonic heart tube development [genetic interaction: PMID 17610846]
- Sox17 acts causally upstream of or within cellular response to leukemia inhibitory factor [direct assay: PMID 20439489]
- Sox17 acts causally upstream of or within embryonic foregut morphogenesis [mutant phenotype: PMID 19619492]
- Sox17 has protein binding; input Pou5f1 [physical interaction: PMID 22344693]
- Sox17 has sequence-specific DNA binding [direct assay: PMID 8636240]
- Sox17 has transcription cis-regulatory region binding [direct assay: PMID 20123909]
- Sox17 has transcription cis-regulatory region binding; input Nepn [direct assay: PMID 25209250]
Other statements:
- Sox17 (located in nucleus (part of embryo)) [direct assay: PMID 21146513]
- Sox17 (located in nucleus (part of mesenchymal stem cell)) [direct assay: PMID 16574095]
- Sox17 (located in nucleus) [direct assay: PMID 23824537]
- Sox17 (part of transcription regulator complex) [direct assay: PMID 22344693]